MNXR158797: Steryl-Ester Acylhydrolase

Reaction: Cholesterol-Ester-6,9,12,15-Octa (MNXM1092249) + H2O (WATER) = (6Z,9Z,12Z,15Z)-octadecatetraenoate (MNXM5608) + cholesterol (MNXM726122)
Not balanced or not checked.

The same reaction in each source database:
- BiGG HMR_3721 (Steryl-Ester Acylhydrolase): H+ + Chsterol c + Stearidonic acid C18:4, n-3 = H2O H2O + Cholesterol-Ester-6,9,12,15-Octa
